Lipoprotein biosynthesis (diacylglyceryl transfer) in Oleidesulfovibrio alaskensis (strain ATCC BAA-1058 / DSM 17464 / G20) (Desulfovibrio alaskensis)

Class: Protein modification

Member: Phosphatidylglycerol--prolipoprotein diacylglyceryl transferase, gene lgt (Dde_3768), UniProt Q30UT6, EC 2.5.1.145
  L-cysteinyl-[prolipoprotein] + a 1,2-diacyl-sn-glycero-3-phospho-(1'-sn-glycerol) = an S-1,2-diacyl-sn-glyceryl-L-cysteinyl-[prolipoprotein] + sn-glycerol 1-phosphate + H(+) [RHEA:56712]
  Location: Cell inner membrane; Multi-pass membrane protein
  Function: Catalyzes the transfer of the diacylglyceryl group from phosphatidylglycerol to the sulfhydryl group of the N-terminal cysteine of a prolipoprotein, the first step in the formation of mature lipoproteins.
  Evidence for the pathway: by sequence model
